Organism: Lysinibacillus xylanilyticus t26
Category: Metabolic

Description
Siderophores are an important group of structurally diverse natural products that play key roles in ferric iron acquisition in most microorganisms. Two major pathways exist for siderophore biosynthesis. One is dependent on nonribosomal peptide synthetase (NRPS) multienzymes. The enzymology of several NRPS-dependent pathways to structurally diverse siderophores has been intensively studied for more than 10 years and is generally well understood. The other major pathway is NRPS-independent. It relies on a novel family of synthetase enzymes that until recently has received very little attention.

Compounds and other labels in the diagram
(2S,3S)-2,3-dihydroxy-2,3-dihydrobenzoate; Chorismate; isochorismate; Lipoprotein signal peptidase

References
PMID 19374993

Pathway: Biosynthesis of siderophore group nonribosomal peptide (PW122312)